Nitrate reductase molybdenum cofactor assembly chaperone NarJ (narJ, b1226, UniProt P0AF26); also called Redox enzyme maturation protein NarJ

Organism: Escherichia coli K-12 MG1655
Location: Cytoplasm
General function: Involved in unfolded protein binding
Specific function: Chaperone required for proper molybdenum cofactor insertion and final assembly of the membrane-bound respiratory nitrate reductase 1. Required for the insertion of the molybdenum into the apo-NarG subunit, maybe by keeping NarG in an appropriate competent-open conformation for the molybdenum cofactor insertion to occur. NarJ maintains the apoNarGH complex in a soluble state. Upon insertion of the molybdenum cofactor, NarJ seems to dissociate from the activated soluble NarGH complex, before its association with the NarI subunit on the membrane

Reactions:
Nitrite + Acceptor + Water <=> Nitrate + Reduced acceptor
2 Ferricytochrome c + Nitrite + Water <=> Nitrate + 2 Ferrocytochrome c + 2 Hydrogen ion
Nitrate + cytochrome c nitrite reductase <=> Nitrite + cytochrome c nitrite reductase + Water
Selenate + 2 Hydrogen ion + 2 Electron => Selenite + Water
Nitrate + 2 Hydrogen ion + a menaquinol => Nitrite + Water + a menaquinone
2 Hydrogen ion + Menaquinol 8 + Nitrate => Water + Menaquinone 8 + Nitrite + 2 Hydrogen ion

Metabolites:
Ferricytochrome c; Ferrocytochrome c; Hydrogen ion; Menaquinol 8; Nitrate; Nitrite; Selenate; Selenite; Ubiquinol-8; Ubiquinone-8; Water

Gene Ontology:
Function: binding; protein binding; unfolded protein binding
Process: cellular component assembly; cellular component organization; cellular component organization or biogenesis; cellular protein complex assembly; chaperone-mediated protein complex assembly; macromolecular complex assembly; protein complex assembly

References:
PMID 9632249, PMID 2674654, PMID 9278503, PMID 16540088, PMID 1732220, PMID 16738553, PMID 9305880, PMID 8905232, PMID 2832376, PMID 16286471, PMID 20236317